Reaction: Trinitrophenyl-ATP + CASK CaM-kinase domain <-> Trinitrophenyl-ATP-CASK CaM-kinase domain complex (SABIO-RK)

Homo sapiens: non-specific serine/threonine protein kinase (EC 2.7.11.1), CASK (O14936). Source: CASK Functions as a Mg2+-independent neurexin kinase (PMID 18423203).
  - CASK CaM-kinase domain + Trinitrophenyl-ATP => Trinitrophenyl-ATP-CASK CaM-kinase domain complex; inhibited by ATP; rate law Competitive inhibition; pH 7.2, 25 °C; Ki(ATP) 0.000365 M, concentration(Trinitrophenyl-ATP) 1e-06 M, concentration(CASK CaM-kinase domain) 1e-06 M, concentration(ATP) 0 to 0.003 M
  - Trinitrophenyl-ATP + CASK CaM-kinase domain => Trinitrophenyl-ATP-CASK CaM-kinase domain complex; inhibited by Mg2+; rate law Competitive inhibition; pH 7.2, 25 °C; concentration(Mg2+) 0 to 0.0023 M, concentration(Trinitrophenyl-ATP) 1e-06 M, Ki(Mg2+) 1.041e-05 M, concentration(CASK CaM-kinase domain) 1e-06 M